# Zur regulon

Organism: Vibrio harveyi ATCC BAA-1116
Source: RegPrecise 3
Regulator type: Transcription factor
Regulation mode: repressor
Size: 9 genes in 5 operons
Method: comparative genomics reconstruction; positions are relative to the first gene's start codon

Regulated operons:
Operon rpmE2-rpmJ2
  Site: ATAATGTTATAACATAACAATCA at -41 (score 6.6)
  rpmE2 (VIBHAR_03250): LSU ribosomal protein L31p
  rpmJ2 (VIBHAR_03249): LSU ribosomal protein L36p
Operon ribA
  Site: TAAATGTTATATTATAACAATTG at -154 (score 6.6)
  ribA (VIBHAR_02717): GTP cyclohydrolase II (EC 3.5.4.25)
Operon znuA
  Site: ATAATGTTATAATGTAACATTAT at -55 (score 6.8)
  znuA (VIBHAR_01361): Zinc ABC transporter, periplasmic-binding protein ZnuA
Operon znuC-znuB
  Site: ATAATGTTACATTATAACATTAT at -46 (score 6.7)
  znuC (VIBHAR_01360): Zinc ABC transporter, ATP-binding protein ZnuC
  znuB (VIBHAR_01359): Zinc ABC transporter, inner membrane permease protein ZnuB
Operon omr-znuA2-znuB2
  Sites: TCTTTGTTATGTTATAACATCTG at -70 (score 5.3); GTGGTGTAATAACATAACAAAGT at -36 (score 4.8)
  omr (VIBHAR_06466): predicted zinc-related TonB-dependent outer membrane transporter
  znuA2 (VIBHAR_06465): Zinc ABC transporter, periplasmic-binding protein ZnuA
  znuB2 (VIBHAR_06464): Zinc ABC transporter, inner membrane permease protein ZnuB

Biological process: Zinc homeostasis
Effector: Zinc ion, (Zn2+)
Regulator family: FUR
Regulator locus tag: VIBHAR_06414, VIBHAR_00010
Regulog: Zur - Vibrionales
